Mir376b (MGI:MGI:3619378)
GO-CAM causal activity model. Organism: Mus musculus.

Annotated activities:
- Mir376b acts causally upstream of or within cellular response to phenylalanine [PMID 26822703]